Reaction: Fe(2+) + biliverdin IXalpha + 3 NADP(+) + CO + 3 H2O = Hematin + 3 O2 + 3 NADPH
Not balanced or not checked.

The same reaction in each source database:
- SABIO-RK: 3 NADPH + 3 O2 + Hematin = 3 H2O + 3 NADP+ + Fe2+ + Carbon monoxide + Biliverdin

Names: heme oxygenase (biliverdin-producing)
EC numbers: 1.14.14.18 (heme oxygenase (biliverdin-producing))
Source identifiers: SABIO-RK 13092
MetaNetX MNXR131744
